2-deoxy-D-ribose 1-phosphate degradation in Streptococcus pyogenes serotype M2 (strain MGAS10270)

Class: Carbohydrate degradation

Sub-pathway: D-glyceraldehyde 3-phosphate and acetaldehyde from 2-deoxy-alpha-D-ribose 1-phosphate
Step 1 of 2: Phosphopentomutase, gene deoB (MGAS10270_Spy0754), UniProt Q1JHB7, EC 5.4.2.7
  2-deoxy-alpha-D-ribose 1-phosphate = 2-deoxy-D-ribose 5-phosphate [RHEA:27658]
  alpha-D-ribose 1-phosphate = D-ribose 5-phosphate [RHEA:18793]
  Cofactors: Mn(2+)
  Location: Cytoplasm
  Evidence for the pathway: by sequence model
Step 2 of 2: Deoxyribose-phosphate aldolase, gene deoC (MGAS10270_Spy1656), UniProt Q1JF38, EC 4.1.2.4
  2-deoxy-D-ribose 5-phosphate = D-glyceraldehyde 3-phosphate + acetaldehyde [RHEA:12821]
  Location: Cytoplasm
  Function: Catalyzes a reversible aldol reaction between acetaldehyde and D-glyceraldehyde 3-phosphate to generate 2-deoxy-D-ribose 5-phosphate.
  Evidence for the pathway: by sequence model
